Organism: Staphylococcus haemolyticus JCSC1435
EC: 6.3.4.16, 6.3.5.5
Domains: CPSase_L_D2 (PF02786), CPSase_L_D3 (PF02787), MGS (PF02142)

Associated metabolites:
Carbamoyl

Pathways:
Alanine, aspartate and glutamate metabolism (map00250); Biosynthesis of cofactors (map01240); L-arginine biosynthesis; Pyrimidine metabolism (map00240); UMP biosynthesis via de novo pathway

Gene Ontology:
Biological process: arginine biosynthetic process; 'de novo' UMP biosynthetic process
Molecular function: metal ion binding; ATP binding; carbamoyl-phosphate synthase (glutamine-hydrolyzing) activity

References:
PMID 16237012

Protein: Carbamoyl-phosphate synthase large chain (gene CARB, UniProt Q4L5Q5, HMDBP12554); also called Carbamoyl-phosphate synthetase ammonia chain